Multiple modulatory roles of serotonin in chronic pain and injury-related anxiety
Multiple modulatory roles of serotonin in chronic pain and injury-related anxiety. Shun Hao, et al. Front Synaptic Neurosci. 2023;15:1122381. PMC10151796, F2

The bidirectional regulation of synaptic transmission mediated by signaling pathways of 5-HT receptors in the CNS. Different presynaptic and postsynaptic 5-HT receptors undergo excitatory and inhibitory synaptic changes. Three groups of G-protein coupled 5-HT receptors, including Gs/Gq/Gi-protein coupled groups, mainly mediate intracellular canonical cascades. 5-HT1/5 receptors coupled with Gi-protein downregulate synaptic excitability, while 5-HT4/6/7 receptors coupled with Gs-protein upregulate that by affecting the activity of AC and the downstream PKA signaling pathway. Both AC and PKA are critical for the presynaptic enhancement of glutamate release and the postsynaptic potentiation of AMPA receptors. 5-HT2 receptors coupled with Gq-protein can trigger the PKC signaling pathway that promotes the phosphorylation of NMDA receptors and neural hyperexcitation by producing Ca2+ inflows. At postsynaptic sites, 5-HT3 receptors, as the cation channels, can induce neural depolarization and open L-VGCC to increase intracellular Ca2+ concentrations which can also activate AC by binding CaM. The presynaptic expression of 5-HT1 autoreceptors can decrease presynaptic 5-HT release by directly inhibiting the activity of AC, closing Ca2+ channels, or opening GIRKs to produce presynaptic depolarization. Taken together, 5-HT receptors have bidirectional effects on the regulation of synaptic transmission. AC, adenylyl cyclase; CaM, calmodulin; cAMP, cyclic adenosine monophosphate; DAG, diacylglycerol; GIRK, G-protein-gated inwardly rectifying potassium channels; IP3, inositol 1,4,5 triphosphate; L-VGCC, L-type voltage-gated calcium channel; PKA, protein kinase A; PKC, protein kinase C; PLC, phospholipase C.

Candidate Homo sapiens genes, from OCR of the figure and alias matching: ADCY1, ADCY2, ADCY3, ADCY4, ADCY5, ADCY6, ADCY7, ADCY8, ADCY9, ADCY10, WARS1, HSPG2, PLCE1, PLCZ1, PLCB1, PLCB2, PLCB3, PLCB4, PLCD1, PLCD3, PLCD4, PLCG1, PLCG2, PRRT2, PRKCA, PRKCB, PRKCD, PRKCE, PRKCG, PRKCH, PRKCI, PRKCQ, PRKCZ, PRKD3, CALM1, CALM2, CALM3, KRIT1, CAMKMT, PRKAR1A, PRKAR1B, PRKAR2A, PRKAR2B, PRKACA, PRKACB, PRKACG, GRIN1, GRIN2A, GRIN2B, GRIN2C, GRIN2D, GRIN3A, GRIN3B, HTR3A, HTR4, CAMP
